Relations between molecules in a Homo sapiens pathway from PathBank.
The pairs below are inferred automatically from reactions and complexes. Any citations are for those, not for the pair itself.

- Each of ATP1A1, ATP1A2, ATP1A3, ATP1A4, ATP1B1, ATP1B2, ATP1B3, FXYD2 catalyses a step that precedes the step catalysed by SCN5A, SCNN1A, SCNN1B, SCNN1D, SCNN1G [PMID 1309946, 1325650, 2430951, 2477373, 2559024, 2838329 and 51 more]; SNTA1, SNTB1, SNTB2.
- CA1 catalyses a step that precedes the step catalysed by SLC4A1 [PMID 7574487, 11101628, 11172051, 11302728, 11676494, 12027221 and 2 more].
- HCN4 catalyses a step that precedes the step catalysed by SCN5A, SCNN1A, SCNN1B, SCNN1D, SCNN1G, SNTA1, SNTB1, SNTB2.
- Each of SCN5A, SCNN1A, SCNN1B, SCNN1D, SCNN1G catalyses a step that precedes the step catalysed by ATP1A1, ATP1A2, ATP1A3, ATP1A4, ATP1B1, ATP1B2, ATP1B3, FXYD2 [PMID 1309946, 1325650, 2430951, 2477373, 2559024, 2838329 and 51 more]; HCN4.
- Each of SNTA1, SNTB1, SNTB2 catalyses a step that precedes the step catalysed by ATP1A1, ATP1A2, ATP1A3, ATP1A4, ATP1B1, ATP1B2, ATP1B3, FXYD2, HCN4.
- Each of water, carbon dioxide is consumed under control of CA1 [PMID 7574487, 11101628, 11172051, 11676494, 14600151].
- water is used to produce hydron; hydrogencarbonate [PMID 7011879, 7574487, 7672338, 10677517, 10938543, 11101628 and 10 more].
- carbon dioxide is used to produce hydron; hydrogencarbonate [PMID 120192, 234739, 1311094, 1554744, 2111324, 2169869 and 48 more].
- CA1 controls production of hydron; hydrogencarbonate [PMID 7574487, 11101628, 11172051, 11676494, 14600151].
- water reacts with carbon dioxide [PMID 7011879, 7574487, 7672338, 10677517, 10938543, 11101628 and 10 more].
- Each of AQP1, AQP2, AQP3 controls transport of the chemical water [PMID 1373524, 1510932, 3049610, 7503232, 7510718, 7526388 and 54 more].
- Each of ATP1A1, ATP1A2, ATP1A3, ATP1A4, ATP1B1, ATP1B2, ATP1B3 controls transport of the chemical sodium(1+) [PMID 2430951, 2477373, 2559024, 2838329, 8798450, 8918259 and 7 more]; potassium(1+) [PMID 2430951, 2477373, 2559024, 2838329, 8798450, 8833915 and 10 more].
- ATP6V1B1 controls transport of the chemical hydron [PMID 2825632, 2848506, 3061785, 7219526, 8682206, 9793760 and 14 more].
- FXYD2 controls transport of the chemical potassium(1+), sodium(1+) [PMID 2430951, 2477373, 2559024, 2838329, 8798450, 8918259 and 7 more].
- HCN4 controls transport of the chemical sodium(1+); potassium(1+) [PMID 9023774, 9230439, 9452476, 9831708, 10025409, 10219239 and 51 more].
- Each of SCN5A, SCNN1A, SCNN1B, SCNN1D, SCNN1G controls transport of the chemical sodium(1+) [PMID 1309946, 1325650, 7720699, 8626462, 8987816, 9037075 and 38 more].
- SLC14A2 controls transport of the chemical urea [PMID 2490366, 7989337, 8063771, 8559252, 8647271, 8806637 and 14 more].
- SLC4A1 controls transport of the chemical hydrogencarbonate [PMID 2594752, 3015590, 7506871, 7530501, 7683425, 7923606 and 11 more].
- Each of SNTA1, SNTB1, SNTB2 controls transport of the chemical sodium(1+).
- Found in complexes with one another: ATP1A1, ATP1A2, ATP1A3, ATP1A4, ATP1B1, ATP1B2, ATP1B3, FXYD2 [PMID 14681455, 18075585, 19542013, 21228272, 25772291, 35803952 and 1 more].
- Found in complexes with one another: SCNN1A, SCNN1B, SCNN1D, SCNN1G [PMID 7499195, 12136275, 14681455, 15821171, 16423824, 21775436 and 1 more].

Genes (24): AQP1, AQP2, AQP3, ATP1A1, ATP1A2, ATP1A3, ATP1A4, ATP1B1, ATP1B2, ATP1B3, ATP6V1B1, CA1, FXYD2, HCN4, SCN5A, SCNN1A, SCNN1B, SCNN1D, SCNN1G, SLC14A2, SLC4A1, SNTA1, SNTB1, SNTB2
Small molecules (7): carbon dioxide; hydrogencarbonate; hydron; potassium(1+); sodium(1+); urea; water

Pathway: Kidney Function - Collecting Duct